iEC1372_W3110: Sulfite metabolism
Organism: Escherichia coli str. K-12 substr. W3110
1 reaction and 1 gene.
The model file names no subsystems; reactions are grouped by the subsystem or pathway that their identifiers have in BiGG, VMH, KEGG or MetaCyc, so a group may be only a fragment of its pathway.

reaction | equation | compartment | EC | gene rule | PMID
Cyanide sulfurtransferase | Hydrogen cyanide + Thiosulfate => H+ + Sulfite + Thiocyanate | cytosol | 2.8.1.1 | glpE | -